# NUP205
Organism: Homo sapiens
Identifier: Q92621
Protein name: Nuclear pore complex protein Nup205

Regulation collected from pathway and interaction resources:
Signalling regulators without a cited paper, each activates NUP205: RCC1 [Wang]
E2F4 (Transcription factor E2F4) regulates transcription of NUP205 [HTRIdb, PAZAR, ReMap, DoRothEA confidence B; PMID 17531812]
Binding partners, no direction known: NUP155 [HINT, Wang; PMID 27081072, 30488537, 34646014, 35679397]; NUP188 [HINT, Wang; PMID 35679397]; NUP214 [HINT, Wang; PMID 35679397]; NUP43 [HINT, Wang; PMID 35679397]; NUP85 [HINT, Wang; PMID 35679397]; NUP88 [HINT, Wang; PMID 35679397]; NUP93 [HINT, HPRD, SPIKE, Wang; PMID 17235358, 27081072, 34646014, 35679397, 35679425, 9348540]; NUP98 [HINT, Wang; PMID 35679397, 35679425]; SEH1L [HINT, Wang; PMID 26496610, 35679397]

Intercellular roles and location: intracellular, transmembrane, transmembrane predicted